Pathway figure: Gene- and pathway-based connectivity map of vismodegib and Gorlin syndrome
Paper: Computational drug repositioning through heterogeneous network clustering. Chao Wu, et al. BMC Syst Biol. 2013;7(Suppl 5):S6-S6. PMC4029299, F3
Possible Homo sapiens genes, matched automatically to the figure's text: SMO, PTCH2, SUFU

Caption: Gene- and pathway-based connectivity map of vismodegib and Gorlin syndrome. Drugs and diseases are represented as triangles and rectangles respectively. Genes are represented as hexagons while octagons represent pathways. Although vismodegib and Gorlin syndrome do not share a common gene, the hedgehog signaling pathway connects the drug and the disease.
